Target: GPT2
Organism: Homo sapiens
Identifier: Q8TD30
Protein name: Alanine aminotransferase 2

Regulation collected from pathway and interaction resources:
- ATF4 (Cyclic AMP-dependent transcription factor ATF-4) induces transcription of GPT2 [ExTRI, HOCOMOCO, NTNU.Curated, ReMap, DoRothEA confidence C; PMID 24418603]
- HIF1A (Hypoxia-inducible factor 1-alpha) regulates transcription of GPT2 [HTRIdb; PMID 19828020]
- PPARA (Peroxisome proliferator-activated receptor alpha) induces transcription of GPT2 [ExTRI, NTNU.Curated; PMID 18455211]

Intercellular roles and location: intracellular